Adenosine Monophosphate
Homo sapiens, Comparative Toxicogenomics Database, MeSH D000249

Adenosine Monophosphate results in increased expression of mRNA:
- PPARGC1A (PMID 23056435)

Interactions in context:
- [4-dimethylaminocinnamaldehyde co-treated with Adenosine Monophosphate] binds to ALDH1A1 protein (PMID 10609638)
- Adenosine Monophosphate promotes the reaction [Cesium-137 results in increased expression of and affects the localization of H2AX protein modified form] (PMID 32941855)
- [NUDT10 protein results in increased metabolism of diadenosine 5',5''''-P1,P6-hexaphosphate] which results in increased chemical synthesis of Adenosine Monophosphate (PMID 12121577)
- [NUDT10 protein results in increased metabolism of P(1),P(5)-di(adenosine-5'-)pentaphosphate] which results in increased chemical synthesis of Adenosine Monophosphate (PMID 12121577)
- [NUDT11 protein results in increased metabolism of diadenosine 5',5''''-P1,P6-hexaphosphate] which results in increased chemical synthesis of Adenosine Monophosphate (PMID 12121577)
- [NUDT11 protein results in increased metabolism of P(1),P(5)-di(adenosine-5'-)pentaphosphate] which results in increased chemical synthesis of Adenosine Monophosphate (PMID 12121577)
- Adenosine Monophosphate promotes the reaction [Cesium-137 results in increased expression of and affects the localization of TP53BP1 protein] (PMID 32941855)

Effects on cell and tissue processes:
- [sodium arsenite affects adenosine metabolic process] which affects the abundance of Adenosine Monophosphate, in Hep G2 Cells (PMID 38734222)
- [[Plasticizers co-treated with Cosmetics co-treated with Flame Retardants co-treated with perfluorooctanoic acid co-treated with Phytoestrogens] affects AMP metabolic process] which affects the abundance of Adenosine Monophosphate, in MCF-7 Cells (PMID 33325755)
- [Niclosamide affects ATP metabolic process] which results in increased abundance of Adenosine Monophosphate, in Neurons, Cell Line, Transformed (PMID 36318118)
- Adenosine Monophosphate promotes the reaction [Cesium-137 results in increased cellular response to gamma radiation], in Bronchi, Epithelial Cells, Cell Line, Transformed (PMID 32941855)
- Adenosine Monophosphate results in increased leukocyte degranulation, in Mast Cells (PMID 15316509)
- Heparin inhibits the reaction [Adenosine Monophosphate results in increased leukocyte degranulation], in Mast Cells (PMID 15316509)
- Adenosine Monophosphate results in increased positive regulation of protein serine/threonine kinase activity, in Hepatocytes, Cell Line (PMID 24735863)
- Adenosine Monophosphate results in increased positive regulation of protein serine/threonine kinase activity, in Hep G2 Cells (PMID 24735863)
- Adenosine Monophosphate results in increased positive regulation of protein serine/threonine kinase activity, in HeLa Cells (PMID 28249781)
- Adenosine Monophosphate results in increased positive regulation of protein serine/threonine kinase activity, in Esophagus, Cell Line, Tumor (PMID 35022897)
- [Cysteine Proteinase Inhibitors results in decreased activity of USP8 protein] promotes the reaction [Adenosine Monophosphate results in increased positive regulation of protein serine/threonine kinase activity], in Esophagus, Cell Line, Tumor (PMID 35022897)
- FASN protein inhibits the reaction [ADIPOQ protein promotes the reaction [Adenosine Monophosphate results in increased positive regulation of protein serine/threonine kinase activity]], in Myocytes, Cardiac, Cells, Cultured (PMID 26670611)
- Fatty Acids, Nonesterified inhibits the reaction [Adenosine Monophosphate results in increased positive regulation of protein serine/threonine kinase activity], in Hepatocytes, Cell Line (PMID 24735863)
- Fatty Acids, Nonesterified promotes the reaction [Adenosine Monophosphate results in increased positive regulation of protein serine/threonine kinase activity], in Hep G2 Cells (PMID 24735863)
- Fenofibrate inhibits the reaction [Fatty Acids, Nonesterified inhibits the reaction [Adenosine Monophosphate results in increased positive regulation of protein serine/threonine kinase activity]], in Hepatocytes, Cell Line (PMID 24735863)
- Fenofibrate promotes the reaction [Fatty Acids, Nonesterified promotes the reaction [Adenosine Monophosphate results in increased positive regulation of protein serine/threonine kinase activity]], in Hep G2 Cells (PMID 24735863)
- gingerol promotes the reaction [Adenosine Monophosphate results in increased positive regulation of protein serine/threonine kinase activity], in HeLa Cells (PMID 28249781)
- hugan qingzhi inhibits the reaction [Fatty Acids, Nonesterified inhibits the reaction [Adenosine Monophosphate results in increased positive regulation of protein serine/threonine kinase activity]], in Hepatocytes, Cell Line (PMID 24735863)
- hugan qingzhi promotes the reaction [Fatty Acids, Nonesterified promotes the reaction [Adenosine Monophosphate results in increased positive regulation of protein serine/threonine kinase activity]], in Hep G2 Cells (PMID 24735863)
- Protein Kinase Inhibitors inhibits the reaction [FASN protein inhibits the reaction [ADIPOQ protein promotes the reaction [Adenosine Monophosphate results in increased positive regulation of protein serine/threonine kinase activity]]], in Myocytes, Cardiac, Cells, Cultured (PMID 26670611)
- Adenosine Monophosphate promotes the reaction [Cesium-137 results in increased positive regulation of response to DNA damage stimulus], in Bronchi, Epithelial Cells, Cell Line, Transformed, Chromosomes (PMID 32941855)
- Adenosine Monophosphate promotes the reaction [[Cesium-137 results in increased positive regulation of response to DNA damage stimulus] which results in increased expression of and affects the localization of H2AX protein], in Bronchi, Epithelial Cells, Cell Line, Transformed, Chromosomes (PMID 32941855)
- Adenosine Monophosphate promotes the reaction [[Cesium-137 results in increased positive regulation of response to DNA damage stimulus] which results in increased expression of and affects the localization of H2AX protein modified form], in Bronchi, Epithelial Cells, Cell Line, Transformed, Chromosomes (PMID 32941855)
- PRKAA2 protein promotes the reaction [Adenosine Monophosphate results in increased protein lipidation involved in autophagosome assembly], in Esophagus, Cell Line, Tumor (PMID 35022897)
- PRKAA2 protein promotes the reaction [[Cysteine Proteinase Inhibitors results in decreased activity of USP8 protein] promotes the reaction [Adenosine Monophosphate results in increased protein lipidation involved in autophagosome assembly]], in Esophagus, Cell Line, Tumor (PMID 35022897)
- USP8 protein inhibits the reaction [Adenosine Monophosphate results in increased protein lipidation involved in autophagosome assembly], in Esophagus, Cell Line, Tumor (PMID 35022897)
- [Methotrexate affects purine nucleotide metabolic process] which results in decreased abundance of Adenosine Monophosphate, in Lymphocytes, Cell Line, Tumor (PMID 36531023)
- [Ribavirin affects purine nucleotide metabolic process] which results in decreased abundance of Adenosine Monophosphate, in Lung, Cell Line, Tumor (PMID 36529159)
- [ochratoxin A affects regulation of cellular metabolic process] which results in decreased abundance of Adenosine Monophosphate, in Kidney Tubules, Proximal, Cell Line (PMID 30559759)
